# FURIN
Organism: Homo sapiens
Modification: cleavage
Protein name: Furin

Substrates and sites (the sources may list a subunit or partner of the modifying enzyme):
ADAM19: Arg203 [HPRD; PMID 12006600, 12058067]
ADAMTS1: Phe253 [HPRD; PMID 10373500]
BACE1: Glu46 [HPRD; PMID 10887202]
DSG3: Arg49 [HPRD; PMID 12586364]
EDA: Arg159 [HPRD; PMID 11416205]
FURIN: Arg107 [HPRD; PMID 1629222]; Arg683 [HPRD; PMID 11237874]; Leu708 [HPRD; PMID 11237874]
ITM2C: Arg195 [HPRD; PMID 15606899]; Arg205 [HPRD; PMID 15606899]; Arg242 [HPRD; PMID 15606899]
LRP1: Arg3943 [HPRD; PMID 2112085, 8546712]
PMCH: Arg146 [HPRD; PMID 10037747]
SORCS1: Arg110 [HPRD; PMID 12482870]